Organism: Homo sapiens

Regulation collected from pathway and interaction resources:
- FOXP3 (Forkhead box protein P3) regulates transcription of [this gene product] [HTRIdb; PMID 20554955]

Intercellular roles and location: cell surface, ecm, intracellular, plasma membrane, plasma membrane peripheral, plasma membrane transmembrane, transmembrane, transmembrane predicted

Target: VNN2
Identifier: O95498
Protein name: Pantetheine hydrolase VNN2